DBNDD2 (dysbindin (dystrobrevin binding protein 1) domain containing 2)
Signalling relations curated in SPIKE. Organism: Homo sapiens.

Interacts with: CALCOCO2 (Y2H) [PMID 16189514, 17145710]